Salidroside (cpd03599) in ModelSEED biochemistry

formula C14H20O7, charge 0, mass 300.0; SMILES OC[C@H]1O[C@@H](OCCc2ccc(O)cc2)[C@H](O)[C@@H](O)[C@@H]1O; InChIKey ILRCGYURZSFMEG-RKQHYHRCSA-N

Synonyms: 8-O-b-D-glucoside of tyrosol; Tyrosol glucoside; p-Hydroxyphenethyl alcohol 1-O-beta-D-glucoside; rhodioloside

KEGG C06046; MetaCyc CPD-13354

Formed in:
- D-Glucose + Tyrosol <=> H2O + Salidroside (rxn03444)
- UDP-glucose + Tyrosol <=> UDP + H+ + Salidroside (rxn11646, EC 2.4.1.-)
- Tyrosol + UDP-GLUCOSE <=> UDP + H+ + Salidroside (rxn22830)